# mfsd2aa, major facilitator superfamily domain containing 2aa (Danio rerio)

Lipid-related gene in the LIPID MAPS Proteome Database (LMP011907). Gene ID 492810. UniProt Q5U3U7.

Synonyms: NLS1-A; mfsd2a; zgc:101615
Alternate names: sodium-dependent lysophosphatidylcholine symporter 1-A; sodium-dependent LPC symporter 1-A; major facilitator superfamily domain containing 2a; major facilitator superfamily domain-containing protein 2A-A
Function: Sodium-dependent lysophosphatidylcholine (LPC) symporter, which plays an essential role for blood-brain barrier formation and function. Specifically expressed in endothelium of the blood-brain barrier of micro-vessels and transports LPC into the brain. Transport of LPC is essential because it constitutes the major mechanism by which docosahexaenoic acid (DHA), an omega- 3 fatty acid that is essential for normal brain growth and cognitive function, enters the brain. Transports LPC carrying long-chain fatty acids such LPC oleate and LPC palmitate with a minimum acyl chain length of 14 carbons. Does not transport docosahexaenoic acid in unesterified fatty acid. Specifically required for blood-brain barrier formation and function, probably by mediating lipid transport (By similarity). {ECO:0000250}.
Similarity: Belongs to the major facilitator superfamily. {ECO:0000305}.
Subcellular Location: Cell membrane {ECO:0000250}; Multi-pass membrane protein {ECO:0000250}.
GO function: phospholipid transporter activity (ISS); symporter activity (ISS)
GO process: establishment of blood-brain barrier (ISS); fatty acid transport (ISS); lipid transport across blood brain barrier (ISS); phospholipid transport (ISS); transcytosis (ISS); transmembrane transport (ISS)
GO component: integral component of plasma membrane (ISS)
Domains: MFS_dom_general_subst_transpt